F2rl3: innate immunity interactions
Curated in InnateDB. Organism: Mus musculus.

F2rl3 interacts with Tal1 (physical association; F2rl3 dna). chromatin immunoprecipitation assay, hematopoietic progenitor cell, hematopoietic cell line, PMID 19346495